Pathway figure: Targeting DNA repair pathway in cancer: Mechanisms and clinical application
Paper: Targeting DNA repair pathway in cancer: Mechanisms and clinical application. Manni Wang, et al. MedComm (2020). 2021 Dec;2(4):654-691. PMC8706759, F1
Possible Homo sapiens genes, matched automatically to the figure's text: PARG, SSB, PCNA, ATM, ATR, BRCA2, PNKP, XPC
Possible Mus musculus genes, matched automatically to the figure's text: Parg, Ssb, tu, Pcna, Atm, Atr, Brca2, Pnkp, Xpc, Pol6

Caption: Overview of major pathways for the repair of different DNA damage. Single‐strand breaks (SSBs) are repaired by direct and indirect base excision repair (BER) and double‐strand breaks (DSBs) are repaired by homologous recombination (HR) and nonhomologous end joining (NHEJ). Replication error is repaired by mismatch repair (MMR) and DNA adducts by nucleotide excision repair (NER). Figure was created with Biorender
